FIP1 (SGD:S000003853)
Organism: Saccharomyces cerevisiae S288C
Type: Gene Ontology causal activity model

Annotated activities:
- FIP1 acts in mRNA processing [PMID 11344258]
- FIP1 has protein-macromolecule adaptor activity; input RNA14 [PMID 7736590]
- FIP1 has protein-macromolecule adaptor activity [PMID 21282348]
- FIP1 has protein-macromolecule adaptor activity; input PAP1 [PMID 7736590]
Other statements:
- FIP1 (contributes to RNA binding) [PMID 11238938]
- FIP1 (part of mRNA cleavage and polyadenylation specificity factor complex) [PMID 12819204]